Curated model of A. baumannii ATCC 19606 (BioModels MODEL2406250008): Cysteine and methionine metabolism; rn00670 One carbon pool by folate; rn01100 Metabolic pathways; rn01110 Biosynthesis of secondary metabolites; rn01230 Biosynthesis of amino acids
Organism: Acinetobacter baumannii ATCC 19606 = CIP 70.34 = JCM 6841
1 reaction and 1 gene.

- L-Homocysteine + 5-Methyltetrahydrofolate <-> Tetrahydrofolate + L-Methionine in the cytoplasm. 5-Methyltetrahydrofolate:L-homocysteine S-methyltransferase (EC 2.1.1.13), encoded by PROKKA_00234.